EC 4.2.1.80: 2-oxopent-4-enoate hydratase (BRENDA)
Reaction: 4-hydroxy-2-oxopentanoate = 2-oxopent-4-enoate + H2O
Class: Lyases > Carbon-oxygen lyases > Hydro-lyases
Synonyms: 2-hydroxypent-2,4-dienoate hydratase, 2-hydroxypenta-2,4-dienoate hydratase, 2-hydroxypentadienoic acid hydratase, 2-keto-4-pentenoate hydratase, 2-keto-4-pentenoate(vinylpyruvate)hydratase, 2-keto-4-pentenoic acid hydratase, BphH, HPD hydratase, MhpD, OEH 2-keto-4-pentenoate hydratase
BRENDA pathways: 3-phenylpropionate degradation; aerobic toluene degradation; phenol degradation
MetaCyc pathways: 2-hydroxypenta-2,4-dienoate degradation; 4-chloronitrobenzene degradation; toluene degradation II (aerobic) (via 4-methylcatechol)
KEGG pathways: Benzoate degradation; Microbial metabolism in diverse environments; Phenylalanine metabolism

Protein:
- Pseudomonas sp., Escherichia coli, Bordetella sp., Bordetella sp. 10d, Leptothrix cholodnii, Leptothrix cholodnii SP-6, Pseudomonas putida [Kunz 1981, Pollard 1998, Orii 2006, Johnson 2016]
- DJ-12; Pseudomonas sp., Pseudomonas sp. DJ-12 [Lim 2000]
- LB400; Paraburkholderia xenovorans [Wang 2005]
- TOL plasmid-haboring; Pseudomonas putida, Pseudomonas putida mt-2 / ATCC 33015 / DSM 3931 / NCIB 12182 / NCIMB 12182 [Kunz 1981, Harayama 1989]
- TOL-plasmid encoded; TOL plasmid-haboring; Pseudomonas putida [Harayama 1989]
- gene phnH; Pseudomonas sp., Pseudomonas sp. DJ77 [Kim 1997]
- plasmid pNL1-encoded; Novosphingobium aromaticivorans, Novosphingobium aromaticivorans F199 [Romine 1999]
- mhpD (P77608); Escherichia coli K-12 [Montgomery 2010]

Natural substrates and products:
- 2-hydroxypent-2,4-dienoate + H2O -> 2-keto-4-hydroxypentanoate (reaction in the catabolic pathway of numerous aromatic compounds, including polychlorinated biphenyls); Paraburkholderia xenovorans [Wang 2005]

Substrates and products:
- (2E,4Z)-2-hydroxyhexa-2,4-dienoate + H2O -> (4S)-4-hydroxy-2-oxohexanoate; Pseudomonas putida, Leptothrix cholodnii, Leptothrix cholodnii SP-6 [Johnson 2016]
- (2E,4Z)-5-chloro-2-hydroxypenta-2,4-dienoate + H2O -> (4R)-5-chloro-4-hydroxy-2-oxopentanoate; Pseudomonas putida, Leptothrix cholodnii, Leptothrix cholodnii SP-6 [Johnson 2016]
- 2-hydroxyhexa-2,4-dienoate + H2O -> 2-keto-4-hydroxyhexanoate; Paraburkholderia xenovorans [Wang 2005]
- 2-hydroxypent-2,4-dienoate + H2O -> 2-keto-4-hydroxypentanoate; Paraburkholderia xenovorans [Wang 2005]
- 2-hydroxypentadienoic acid -> ?; Escherichia coli [Pollard 1998]
- 2-keto-cis-4-hexenoic acid -> ? (50% the rate of 4-hydroxy-2-oxopentanoate, higher activity towards cis than towards trans-isomer); Pseudomonas putida, Pseudomonas putida mt-2 / ATCC 33015 / DSM 3931 / NCIB 12182 / NCIMB 12182 [Kunz 1981]
- 4-hydroxy-2-oxopentanoate -> 2-oxopent-4-enoate + H2O; Pseudomonas sp., Pseudomonas putida, Pseudomonas putida mt-2 / ATCC 33015 / DSM 3931 / NCIB 12182 / NCIMB 12182, Novosphingobium aromaticivorans, Novosphingobium aromaticivorans F199 [Kunz 1981, Harayama 1989, Romine 1999]
- 5-chloro-2-hydroxypent-2,4-dienoate -> 5-chloro-2-keto-4-hydroxypentanoate; Paraburkholderia xenovorans [Wang 2005]

Metals and ions:
- Ca2+ (divalent metal required, activation in order of decreasing efficiency: Mg2+, Mn2+, Co2+, Zn2+, Ca2+. Divalent metal ion is hexa-coordinated in the enzyme. It has a catalytic rather than just a substrate binding role. Enzyme has no activity when divalent cations are excluded from the assay mixture); Paraburkholderia xenovorans [Wang 2005]
- Co2+ (divalent metal required, activation in order of decreasing efficiency: Mg2+, Mn2+, Co2+, Zn2+, Ca2+. Divalent metal ion is hexa-coordinated in the enzyme. It has a catalytic rather than just a substrate binding role. Enzyme has no activity when divalent cations are excluded from the assay mixture); Paraburkholderia xenovorans [Wang 2005]
- Mg2+ (active site of MhpD consists of three acidic residues (Glu105, Glu107, and Glu138), which may be involved in coordinating the divalent cation essential for activity); Escherichia coli K-12 [Montgomery 2010]
- Mg2+ (can replace Mn2+); Pseudomonas putida [Harayama 1989]
- Mg2+ (divalent metal required, activation in order of decreasing efficiency: Mg2+, Mn2+, Co2+, Zn2+, Ca2+. Divalent metal ion is hexa-coordinated in the enzyme. It has a catalytic rather than just a substrate binding role. Enzyme has no activity when divalent cations are excluded from the assay mixture); Paraburkholderia xenovorans [Wang 2005]
- Mg2+ (required); Bordetella sp. [Orii 2006]
- Mn2+; Pseudomonas putida [Harayama 1989]
- Mn2+ (divalent metal required, activation in order of decreasing efficiency: Mg2+, Mn2+, Co2+, Zn2+, Ca2+. Divalent metal ion is hexa-coordinated in the enzyme. It has a catalytic rather than just a substrate binding role. Enzyme has no activity when divalent cations are excluded from the assay mixture); Paraburkholderia xenovorans [Wang 2005]
- Mn2+ (reqirement of divalent cations); Escherichia coli [Pollard 1998]
- Zn2+ (divalent metal required, activation in order of decreasing efficiency: Mg2+, Mn2+, Co2+, Zn2+, Ca2+. Divalent metal ion is hexa-coordinated in the enzyme. It has a catalytic rather than just a substrate binding role. Enzyme has no activity when divalent cations are excluded from the assay mixture); Paraburkholderia xenovorans [Wang 2005]

Inhibitors (-):
- EDTA; Escherichia coli [Pollard 1998]
- sodium oxalate; Escherichia coli [Pollard 1998]

Ki:
- 0.0049 mM for sodium oxalate (pH 6); Escherichia coli [Pollard 1998]

KM:
- 0.03 mM for 4-hydroxy-2-oxopentanoate (pH 7, native enzyme); Pseudomonas putida [Harayama 1989]
- 0.0317 mM for 2-hydroxypent-2,4-dienoate (activated by Mg2+); Paraburkholderia xenovorans [Wang 2005]
- 0.0386 mM for 2-hydroxypent-2,4-dienoate (activated by Mn2+); Paraburkholderia xenovorans [Wang 2005]
- 0.0408 mM for 2-hydroxyhexa-2,4-dienoate (activated by Mg2+); Paraburkholderia xenovorans [Wang 2005]
- 0.041 mM for 2-hydroxypentadienoic acid (pH 6); Escherichia coli [Pollard 1998]
- 0.0459 mM for 5-chloro-2-hydroxypent-2,4-dienoate (activated by Mg2+); Paraburkholderia xenovorans [Wang 2005]

kcat:
- 215 s-1 for 2-hydroxypent-2,4-dienoate (activated by Mn2+); Paraburkholderia xenovorans [Wang 2005]
- 361 s-1 for 2-hydroxypent-2,4-dienoate (activated by Mg2+); Paraburkholderia xenovorans [Wang 2005]
- 60.5 s-1 for 2-hydroxyhexa-2,4-dienoate (activated by Mg2+); Paraburkholderia xenovorans [Wang 2005]
- 7.7 s-1 for 5-chloro-2-hydroxypent-2,4-dienoate (activated by Mg2+); Paraburkholderia xenovorans [Wang 2005]

Specific activity:
- 0.33-0.54 µmol/min/mg (cell-free extracts from succinate-grown cells, strain-dependent); Pseudomonas putida [Kunz 1981]
- 4 µmol/min/mg (recombinant enzyme); Pseudomonas putida [Harayama 1989]
- 45 µmol/min/mg (native enzyme); Pseudomonas putida [Harayama 1989]
- 5.2 µmol/min/mg (cell-free extracts from DL-allylglycerine grown cells); Pseudomonas putida [Kunz 1981]
- 538 µmol/min/mg (MonoQ pool); Escherichia coli [Pollard 1998]

Function:
- metabolism (the enzyme is part of an inducible pathway encoded by the TOL plasmid pWW0 that enables selected bacterial strains to use toluene, m- and p-xylene, 3-ethyltoluene, and 1,2,4-trimethylbenzene as their sole sources of carbon and energy. vinylpyruvate hydratase is in a complex with the preceding enzyme in the pathway, 4-oxalocrotonate decarboxylase); Pseudomonas putida, Leptothrix cholodnii [Johnson 2016]

Source tissue:
- high activity when the organism is cultivated in medium containing 0.12% (w/v) 4-amino-3-hydroxybenzoic acid as sole carbon, nitrogen, and energy source until the late exponential phase. Low activity when the organism is cultivated in succinate-glucose medium until the late-exponential phase; Bordetella sp. [Orii 2006]

Subunits:
- 4-oxocorotonate decarboxylase and 2-oxopent-4-enoate hydratase from strain 10 days form a complex in a molar ratio 1:1; Bordetella sp. [Orii 2006]
- physically associated with 4-oxalocrotonate decarboxylase; Pseudomonas putida [Harayama 1989]
- octamer (8 * 27000, SDS-PAGE); Paraburkholderia xenovorans [Wang 2005]
- pentamer (5 * 35000, fusion protein, SDS-PAGE. 5 * 30000, purified protein, SDS-PAGE); Escherichia coli K-12 [Montgomery 2010]

Molecular weight:
- 151000 Da (gel filtration-multiangle laser light scattering); Escherichia coli K-12 [Montgomery 2010]
- 221000 Da (gel filtration); Paraburkholderia xenovorans [Wang 2005]
- 27000 Da (8 * 27000, SDS-PAGE); Paraburkholderia xenovorans [Wang 2005]
- 27400 Da (calculated from nucleotide sequence); Pseudomonas sp. [Lim 2000]
- 28000 Da (gel filtration); Pseudomonas putida, Escherichia coli [Harayama 1989, Pollard 1998]
- 28040 Da (calculated from nucleotide sequence); Pseudomonas sp. [Kim 1997]
- 30000 Da (5 * 35000, fusion protein, SDS-PAGE. 5 * 30000, purified protein, SDS-PAGE); Escherichia coli K-12 [Montgomery 2010]
- 35000 Da (5 * 35000, fusion protein, SDS-PAGE. 5 * 30000, purified protein, SDS-PAGE); Escherichia coli K-12 [Montgomery 2010]

pH optimum:
- 6-8; Paraburkholderia xenovorans [Wang 2005]

pH range:
- 5.8-7.5; Pseudomonas putida [Harayama 1989]

Crystal structure:
- MhpD with and without Mg2+, by hanging-drop vapour-diffusion method, to 2.8 A resolution. Space group of the crystals is H3 with unit cell parameters a = 207.35 A, b = 207.35 A, c = 545.47 A, alpha = 90°, beta = 90°, and gamma = 120°. Assembles to form a 20-nm-diameter particle comprising 60 protein subunits, arranged with 532 symmetry when crystallised at low pH in the presence of phosphate or sulphate ions. Particles form rapidly and are stable in solution during gel filtration at low pH. They are probably formed through trimers of pentamers, which are stabilised by the interaction of two phosphate ions with residues of the N-terminal domains of subunits at the 3fold axis. Once the particles are formed at high concentrations of phosphate (or sulphate), they remain stable in solution at 20fold lower concentrations of the anion. Guest molecules can be trapped within the hollow protein shell during assembly. The C-termini of the subunits are freely accessible on the surface of the protein cage; Escherichia coli K-12 [Montgomery 2010]

Cloning:
- expression in Escherichia coli; Pseudomonas putida, Escherichia coli, Pseudomonas sp., Paraburkholderia xenovorans [Harayama 1989, Pollard 1998, Lim 2000, Wang 2005]
- ligated into a modified pET22b expression vector encoding a His6 tag and expressed in Escherichia coli BL21(DE3) cells; Escherichia coli K-12 [Montgomery 2010]

Purification:
- by centrifugation and gel filtration; Escherichia coli K-12 [Montgomery 2010]
- copurified with 4-oxalocrotonate decarboxylase; Pseudomonas putida [Harayama 1989]
- recombinant; Paraburkholderia xenovorans [Wang 2005]

Names used:
- 2-hydroxypenta-2,4-dienoate hydratase; Pseudomonas sp. [Lim 2000]
- 2-hydroxypentadienoic acid hydratase; Escherichia coli, Escherichia coli K-12 [Pollard 1998, Montgomery 2010]
- BphH; Paraburkholderia xenovorans [Wang 2005]
- HPD hydratase; Escherichia coli K-12 [Montgomery 2010]
- MhpD; Escherichia coli K-12 [Montgomery 2010]
- vinylpyruvate hydratase; Pseudomonas putida, Leptothrix cholodnii [Johnson 2016]

References:
[Kunz 1981] Kunz, D.A.; Ribbons, D.W.; Chapman, P.J. Metabolism of allylglycine and cis-crotylglycine by Pseudomonas putida (arvilla) mt-2 habouring a TOL plasmid (1981), J. Bacteriol., 148, 72-82.
[Harayama 1989] Harayama, S.; Rekik, M.; Ngai, K.L.; Ornston, L.N. Physically associated enzymes produce and metabolize 2-hydroxy-2,4-dienoate, a chemically unstable intermediate in catechol metabolism via meta cleavage in Pseudomonas putida (1989), J. Bacteriol., 171, 6221-6228.
[Romine 1999] Romine, M.F.; Stillwell, L.C.; Wong, K.K.; Thurston, S.J.; Sisk, E.C.; Sensen, C.; Gaasterland, T.; Fredrickson, J.K.; Saffer, J.D. Complete sequence of a 184-kilobase catabolic plasmid from Sphingomonas aromaticivorans F199 (1999), J. Bacteriol., 181, 1282-1602.
[Kim 1997] Kim, S.; Kweon, O.K.; Kim, Y.; Kim, C.K.; Lee, K.S.; Kim, Y.C. Localization and sequence analysis of the phnH gene encoding 2-hydroxypent-2,4-dienoate hydratase in Pseudomonas sp. strain DJ77 (1997), Biochem. Biophys. Res. Commun., 238, 56-60.
[Pollard 1998] Pollard, J.R.; Bugg, T.D.H. Purification, characterization and reaction mechanism of monofunctional 2-hydroxypentadienoic acid hydratase from Escherichia coli (1998), Eur. J. Biochem., 251, 98-106.
[Lim 2000] Lim, J.C.; Lee, J.; Jang, J.D.; Lim, J.Y.; Min, K.R.; Kim, C.K.; Kim, Y. Characterization of the pcbE gene encoding 2-hydroxypenta-2,4-dienoate hydratase in Pseudomonas sp. DJ-12 (2000), Arch. Pharm. Res., 23, 187-195.
[Wang 2005] Wang, P.; Seah, S.Y.K. Determination of the metal ion dependence and substrate specificity of a hydratase involved in the degradation pathway of biphenyl/chlorobiphenyl (2005), FEBS J., 272, 966-974.
[Orii 2006] Orii, C.; Takenaka, S.; Murakami, S.; Aoki, K. Metabolism of 4-amino-3-hydroxybenzoic acid by Bordetella sp. strain 10d: a different modified meta-cleavage pathway for 2-aminophenols (2006), Biosci. Biotechnol. Biochem., 70, 2653-2661.
[Montgomery 2010] Montgomery, M.G.; Coker, A.R.; Taylor, I.A.; Wood, S.P. Assembly of a 20-nm protein cage by Escherichia coli 2-hydroxypentadienoic acid hydratase (2010), J. Mol. Biol., 396, 1379-1391.
[Johnson 2016] Johnson, W.; Stack, T.; Taylor, S.; Burks, E.; Whitman, C. Stereochemical consequences of vinylpyruvate hydratase-catalyzed reactions (2016), Biochemistry, 55, 4055-4064 .